# N1-Acetyl-N1-hydroxyputrescine
KEGG compound C22902
Also called: N1-Acetyl-N1-hydroxybutane-1,4-diamine

[Reactions]
  Acetyl-CoA + N-Hydroxyputrescine <=> N1-Acetyl-N1-hydroxyputrescine + CoA (R13301, EC 2.3.1.316)
